Pathway: tetrahydrofolate interconversion
Organism: Buchnera aphidicola subsp. Acyrthosiphon pisum (strain 5A)

Class: One-carbon metabolism

Member: Serine hydroxymethyltransferase, gene glyA (BUAP5A_284), UniProt B8D981, EC 2.1.2.1
  (6R)-5,10-methylene-5,6,7,8-tetrahydrofolate + glycine + H2O = (6S)-5,6,7,8-tetrahydrofolate + L-serine [RHEA:15481]
  Cofactors: pyridoxal 5'-phosphate
  Location: Cytoplasm
  Evidence for the pathway: by sequence model
